Curated chemical-gene interactions, Comparative Toxicogenomics Database
Organism: Mus musculus

The compound results in decreased expression of protein modified form:
- Ctnnb1, Gys1 (PMID 19228266)

Interactions in context:
- [the compound co-treated with SB 216763] results in decreased expression of CTNNB1 protein modified form (PMID 19228266)
- [the compound co-treated with SB 216763] results in decreased expression of GYS1 protein modified form (PMID 19228266)
- [the compound co-treated with WNT3A protein] results in decreased expression of GYS1 protein modified form (PMID 19228266)

Compound: 4-aminoethylamino-emodin (MeSH C552996)
